six1b (ZFIN:ZDB-GENE-040426-2308)
GO-CAM causal activity model. Organism: Danio rerio.

Annotated activities:
- six1b acts causally upstream of or within peripheral nervous system neuron development [mutant phenotype: PMID 17035528]
- six1b acts causally upstream of or within chordate pharyngeal muscle development [mutant phenotype: PMID 19409884]
- six1b acts causally upstream of or within regulation of skeletal muscle cell proliferation [mutant phenotype: PMID 23444384]
- six1b acts causally upstream of or within extraocular skeletal muscle development [mutant phenotype: PMID 19409884]
- six1b acts causally upstream of or within skeletal muscle fiber development [genetic interaction: PMID 24634509]
- six1b acts causally upstream of or within adenohypophysis development [genetic interaction: PMID 16458879]
- six1b acts causally upstream of or within striated muscle cell differentiation [mutant phenotype: PMID 18789916]
- six1b acts causally upstream of or within inner ear development [mutant phenotype: PMID 17035528]